gamma-Terpinyl acetate
KEGG compound C12302
Also called: Cyclohexanol, 1-methyl-4-(1-methylethylidene)-, 1-acetate; p-Menth-4-en-1-yl acetate

## Properties
  Formula: C12H20O2
  Exact mass: 196.1463
  Mol weight: 196.286

## Classification
  Lipids > PR  Prenol lipids > PR01 Isoprenoids > PR0102 C10 isoprenoids (monoterpenes) > PR010209 Menthane monoterpenoids
  Phytochemical compounds > Terpenoids > Monoterpenoids (C10) > Cyclic monoterpenes

## Cross-references
  CAS: 10235-63-9
  PubChem: 582693
  ChEBI: 32346
  LIPIDMAPS: LMPR0102090047
  3DMET: B04448
  NIKKAJI: J227.129J
